iEC1349_Crooks: Cofactor and Prosthetic Group Metabolism
Organism: Escherichia coli ATCC 8739
1 reaction and 4 genes.
The model file names no subsystems; reactions are grouped by the subsystem or pathway that their identifiers have in BiGG, VMH, KEGG or MetaCyc, so a group may be only a fragment of its pathway.

1. Hydrogen peroxide reductase (thioredoxin), EC 1.11.1.15, 1.11.1.16
   Hydrogen peroxide + Reduced thioredoxin => 2 H2O + Oxidized thioredoxin  (cytosol)
   Genes: (ECOLC_RS06425 and ECOLC_RS22790) or (ECOLC_RS06425 and ECOLC_RS05880) or ECOLC_RS10325
   MetaNetX MNXR104815